Automatic matches of the figure's words to Homo sapiens gene names (unchecked): PPARA, CRP, SELE, RB1, BCL2L1, MMP2, EGF, CHEK2, IL4, NOS3, HMGCR, PTGS2, CTSD, APOB, PRKCA, PTGES, TOP2A, SLC6A3, ICAM1, MMP3, THBD, ADRB2, ERBB2, MMP1, CCL2, F3, CXCL11, HSF1, E2F2, BCL2, GSR, ACACA, IKBKB, CYP3A4, CAT, CD44, MCL1, RELA, FOS, SPP1, PGR, RXRA, MMP9, MPO, AR, CXCL2, AKT1, IL2, AHR, SREBF1, INSR, ESR1, CYP1A1, RAF1, CDKN1A, CASP3, JUN, MDM2, FASN, NCF1, EGFR, BAX, STAT3, PCNA, IGF2, RXRB, VEGFA, CHUK, ESR2, TP63, NFKBIA, MYC, PLAT, PLAU, CYP1A2, E2F1, CD40LG, NOS2, CXCL10, PPARG, ABCG2, IRF1, IL1B, IL6, IL1A, HIF1A, STAT1, IFNG, NR3C1

Caption: Network pharmacology results. (A) Protein–protein interaction (PPI) network demonstrating 152 protein targets plotted using the STRING database. (B) Protein–protein interaction (PPI) network demonstrating Top 25 protein targets plotted using the STRING database. (C) JAK/STAT signaling pathway. (D) PD-L1/PD-1 signaling pathway. (E) Drug disease active ingredient target pathway diagram, where red represents QSFZYL, blue represents lung adenocarcinoma, orange represents compounds, sky blue represents pathways, and yellow represents the target. Node size is proportional to the node degree
Paper: Network pharmacology and UHPLC-HRMS reveal the mechanism of QSFZYL and BMSCs overexpressing IFN-γ against lung adenocarcinoma. Zhen Lv, et al. Front Immunol. 2025;16(NA). PMC12240740, F3
Pathway figure: Network pharmacology results
